EC 3.2.1.83: kappa-carrageenase

Other names: kappa-carrageenan 4-beta-D-glycanohydrolase
Class: Hydrolases (EC 3.-.-.-) > Glycosylases (EC 3.2.-.-) > Glycosidases, i.e. enzymes hydrolyzing O- and S-glycosyl compounds (EC 3.2.1.-)
Reaction catalysed:
- Endohydrolysis of (1->4)-beta-D-linkages between D-galactose 4-sulfate and 3,6-anhydro-D-galactose in kappa-carrageenans
Comments:
- The main products of hydrolysis are neocarrabiose-sulfate and neocarratetraose-sulfate.
- Unlike EC 3.2.1.157, but similar to EC 3.2.1.81, this enzyme proceeds with retention of the anomeric configuration.

Swiss-Prot proteins (1 in 1 organisms):
- Pseudoalteromonas carrageenovora (Alteromonas carrageenovora): cgkA (P43478)
